Mir29b-1 (MGI:MGI:2676905)
GO-CAM causal activity model. Organism: Mus musculus.

Annotated activities:
- Mir29b-1 acts causally upstream of or within cellular hyperosmotic salinity response [PMID 17028171]
- Mir29b-1 acts causally upstream of or within tissue remodeling [PMID 18723672]
- Mir29b-1 acts causally upstream of or within cellular response to leukemia inhibitory factor [PMID 20439489]
- Mir29b-1 acts causally upstream of or within cellular response to lipopolysaccharide [PMID 18762567]
- Mir29b-1 acts causally upstream of or within sensory perception of sound [PMID 23646144]
- Mir29b-1 acts causally upstream of or within Wnt signaling pathway (occurs in skin) [PMID 16682203]
- Mir29b-1 acts causally upstream of or within long-term synaptic potentiation [PMID 25858512]
- Mir29b-1 acts causally upstream of or within negative regulation of gene expression [PMID 21522133]